L-isoleucine biosynthesis in Francisella tularensis subsp. tularensis (strain FSC 198)

Class: Amino-acid biosynthesis

Sub-pathway: L-isoleucine from 2-oxobutanoate
Step 3 of 4: Dihydroxy-acid dehydratase, gene ilvD (FTF0640), UniProt Q14II4, EC 4.2.1.9
  (2R)-2,3-dihydroxy-3-methylbutanoate => 3-methyl-2-oxobutanoate + H2O [RHEA:24809]
  (2R,3R)-2,3-dihydroxy-3-methylpentanoate => (S)-3-methyl-2-oxopentanoate + H2O [RHEA:27694]
  Cofactors: [2Fe-2S] cluster, Mg(2+)
  Evidence for the pathway: by sequence model
